Left side:
- (S)-lactate (inside): CHEBI:16651; formula C3H5O3, charge -1; SMILES C[C@H](O)C(=O)[O-]
- citrate [citrate(3−)] (outside): CHEBI:16947; formula C6H5O7, charge -3; SMILES O=C([O-])CC(O)(CC(=O)[O-])C(=O)[O-]
Right side:
- (S)-lactate (outside): CHEBI:16651; formula C3H5O3, charge -1; SMILES C[C@H](O)C(=O)[O-]
- citrate [citrate(3−)] (inside): CHEBI:16947; formula C6H5O7, charge -3; SMILES O=C([O-])CC(O)(CC(=O)[O-])C(=O)[O-]
Reaction SMILES (left to right): C[C@H](O)C(=O)[O-].O=C([O-])CC(O)(CC(=O)[O-])C(=O)[O-]>>C[C@H](O)C(=O)[O-].O=C([O-])CC(O)(CC(=O)[O-])C(=O)[O-]
Status: approved, transport across a membrane, chemically balanced.

Enzymes curated in Swiss-Prot (2 proteins, 2 organisms):
- Leuconostoc mesenteroides subsp. mesenteroides: citP, Citrate transporter CitP (Q48769; physiological direction left-to-right; experimental; PMID:7592702)
- Lactococcus lactis subsp. lactis (Streptococcus lactis): citP, Citrate transporter CitP (P21608; physiological direction left-to-right; curator inference; PMID:10049375)

Literature: PMID:7592702

These participants make up RHEA:79487: (S)-lactate(in) + citrate(out) = (S)-lactate(out) + citrate(in)
